Perphenazine
Cavia porcellus, Comparative Toxicogenomics Database, MeSH D010546

Perphenazine binds to protein:
- DRD2 (PMID 6147851)
